Essential, Non-mutable genes (part 1 of 2)

Organism: Plasmodium falciparum 3D7
Source: Malaria Parasite Metabolic Pathways (MPMP)

Proteins in the map (part 1 of 2):
- PF3D7_0100700: Plasmodium exported protein, unknown function, fragment
- PF3D7_0101400: exported protein family 1, pseudogene
- PF3D7_0103000: vacuolar protein sorting-associated protein VTA1, putative
- PF3D7_0103900: parasite-infected erythrocyte surface protein
- PF3D7_0105300: cyclase-associated protein
- PF3D7_0106300: calcium-transporting ATPase, ATP6
- PF3D7_0106700: small ribosomal subunit assembling AARP2 protein asparagine and aspartate rich protein 2
- PF3D7_0107000: centrin-1
- PF3D7_0109000: photosensitized INA-labeled protein PHIL1
- PF3D7_0109200: cleavage and polyadenylation specificity factor subunit 5
- PF3D7_0110900: adenylate kinase-like protein 1
- PF3D7_0111500: UMP-CMP kinase, putative
- PF3D7_0114800: Plasmodium exported protein (hyp7), unknown function
- PF3D7_0201100: Plasmodium exported protein, unknown function, fragment
- PF3D7_0202300: Plasmodium exported protein (hyp11), unknown function
- PF3D7_0205400: PCI domain-containing protein, putative
- PF3D7_0205900: 26S proteasome regulatory subunit RPN1, putative
- PF3D7_0206700: adenylosuccinate lyase
- PF3D7_0209700: RING zinc finger protein, putative
- PF3D7_0210000: secretory complex protein 61 gamma subunit
- PF3D7_0210300: monocarboxylate transporter, putative
- PF3D7_0211300: ubiquinol-cytochrome-c reductase complex assembly factor 1, putative
- PF3D7_0211600: udp-n-acetylglucosamine transferase subunit alg14, putative
- PF3D7_0212700: SRR1-like protein
- PF3D7_0215800: origin recognition complex subunit 5
- PF3D7_0216400: vacuolar protein sorting-associated protein 45, putative
- PF3D7_0217100: ATP synthase subunit alpha, mitochondrial
- PF3D7_0218400: ATPdependent RNA helicase ddx47, putative
- PF3D7_0218700: pre-mRNA-processing protein 45, putative
- PF3D7_0219200: 40S ribosomal protein S30
- PF3D7_0219600: replication factor c subunit 1
- PF3D7_0219700: gametocyte exported protein 20 Plasmodium exported protein (PHISTc), unknown function
- PF3D7_0220100: DnaJ protein, putative
- PF3D7_0220500: Plasmodium exported protein (hyp2), unknown function
- PF3D7_0220600: Plasmodium exported protein (hyp9), unknown function
- PF3D7_0220700: Plasmodium exported protein (hyp9), unknown function
- PF3D7_0221600: Plasmodium exported protein, unknown function, pseudogene
- PF3D7_0300600: Plasmodium exported protein, unknown function, fragment
- PF3D7_0301000: acyl-CoA synthetase
- PF3D7_0302700: CDGSH iron-sulfur domain-containing protein, putative
- PF3D7_0302900: exportin-1, putative
- PF3D7_0303400: palmitoyltransferase
- PF3D7_0303500: spindle pole body protein, putative
- PF3D7_0306300: glutaredoxin 1
- PF3D7_0306900: 40S ribosomal protein S23, putative
- PF3D7_0307200: 60S ribosomal protein L7, putative
- PF3D7_0308000: DNA polymerase delta small subunit, putative
- PF3D7_0308200: T-complex protein 1 subunit eta
- PF3D7_0309000: dual specificity protein phosphatase
- PF3D7_0309600: 60S acidic ribosomal protein P2
- PF3D7_0310700: trafficking protein particle complex subunit 4, putative
- PF3D7_0312800: 60S ribosomal protein L26, putative
- PF3D7_0314100: vesicle transport v-SNARE protein, putative
- PF3D7_0314300: DER1-like protein
- PF3D7_0314400: serine/threonine protein phosphatase 6, putative
- PF3D7_0316100: ribosomal protein l27, mitochondrial, putative
- PF3D7_0316800: 40S ribosomal protein S15A, putative
- PF3D7_0317400: DNA replication complex gins protein, putative
- PF3D7_0318600: cleavage and polyadenylation specificity factor, putative
- PF3D7_0321200: UDP-N-acetylglucosamine--dolichyl-phosphate n-acetylglucosaminephosphotransferase, putative
- PF3D7_0323500: survival motor neuron-like protein
- PF3D7_0400900: rifin
- PF3D7_0403800: alpha/beta hydrolase, putative
- PF3D7_0405000: ATP-dependent RNA helicase ddx51, putative
- PF3D7_0407300: transcription factor, putative
- PF3D7_0408900: tRNA N6-adenosine threonylcarbamoyltransferase
- PF3D7_0409700: peptide chain release factor 2, putative
- PF3D7_0409800: zinc finger protein, putative
- PF3D7_0411900: DNA polymerase alpha
- PF3D7_0413500: phosphoglucomutase-2
- PF3D7_0413900: ubiquitin carboxyl-terminal hydrolase 13, putative
- PF3D7_0414200: calmodulin-like protein
- PF3D7_0415300: cdc2-related protein kinase 3
- PF3D7_0416600: prohibitin-like protein phbl, putative
- PF3D7_0416800: small GTP-binding protein sar1
- PF3D7_0418200: eukaryotic translation initiation factor 3 subunit m, putative
- PF3D7_0418500: trafficking protein particle complex subunit 3, putative
- PF3D7_0419200: protein transport protein GOT1, putative
- PF3D7_0419900: phosphatidylinositol 4-kinase, putative
- PF3D7_0420100: serine/threonine protein kinase RIO2
- PF3D7_0422500: pre-mRNA-splicing helicase BRR2, putative
- PF3D7_0424100: reticulocyte binding protein homologue 5
- PF3D7_0424200: reticulocyte binding protein homologue 4
- PF3D7_0424900: Plasmodium exported protein (PHISTa), unknown function
- PF3D7_0425400: Plasmodium exported protein (PHISTa), unknown function
- PF3D7_0425900: PIR protein rifin
- PF3D7_0502100: HCNGP-like protein
- PF3D7_0502200: protein mpv17, putative
- PF3D7_0503000: 50S ribosomal protein L28, apicoplast, putative
- PF3D7_0503400: actin-depolymerizing factor 1
- PF3D7_0503800: 60S ribosomal protein L31
- PF3D7_0504200: ATP-dependent RNA helicase ddx27, putative
- PF3D7_0504400: ATP-dependent helicase, putative
- PF3D7_0506700: GTPase-activating protein, putative
- PF3D7_0506900: rhomboid protease ROM4
- PF3D7_0507600: protein caf40, putative
- PF3D7_0507700: nuclear protein localization protein 4, putative
- PF3D7_0508000: 6-cysteine protein
- PF3D7_0509500: ERCC4 domain-containing protein, putative
- PF3D7_0509800: phosphatidylinositol 4-kinase beta
- PF3D7_0510500: topoisomerase I
- PF3D7_0511600: apical rhoptry neck protein
- PF3D7_0511700: EKC/KEOPS complex subunit CGI121
- PF3D7_0512200: glutathione synthetase
- PF3D7_0512600: ras-related protein Rab-1B
- PF3D7_0513400: GTP-binding protein yiha1, yiha1
- PF3D7_0513700: secreted ookinete protein, putative 6-cysteine protein
- PF3D7_0514600: ribose-5-phosphate isomerase
- PF3D7_0514800: inositol polyphosphate multikinase, putative
- PF3D7_0516000: RAP protein, putative
- PF3D7_0516600: translation initiation factor IF-2 sporozoite surface antigen MB2
- PF3D7_0517000: 60S ribosomal protein L12, putative
- PF3D7_0517400: FACT complex subunit SPT16, putative
- PF3D7_0518300: proteasome subunit beta type-1, putative
- PF3D7_0519000: histone RNA hairpin-binding protein, putative
- PF3D7_0520100: protein phosphatase PPM9, putative
- PF3D7_0520600: bis(5'-nucleosyl)-tetraphosphatase [asymmetrical] Ap4A hydrolase
- PF3D7_0521500: ribosomal large subunit pseudouridylate synthase, putative
- PF3D7_0522500: 50S ribosomal protein L17, apicoplast, putative
- PF3D7_0523800: divalent metal transporter, putative
- PF3D7_0524600: 50S ribosomal protein L12, apicoplast, putative
- PF3D7_0525100: acyl-CoA synthetase
- PF3D7_0525200: structural maintenance of chromosomes protein 6, putative
- PF3D7_0525600: RNA methyltransferase, putative
- PF3D7_0528200: eukaryotic translation initiation factor 3 subunit E, putative
- PF3D7_0532600: Plasmodium exported protein, unknown function
- PF3D7_0601100: exported protein family 3 Plasmodium exported protein (hyp4), unknown function
- PF3D7_0601300: exported protein family 1
- PF3D7_0603100: RNA-binding protein, putative
- PF3D7_0603300: dihydroorotate dehydrogenase
- PF3D7_0604700: glyoxalase I-like protein gilp
- PF3D7_0606700: coatomer alpha subunit, putative
- PF3D7_0606800: VFT protein
- PF3D7_0606900: glutaredoxin-like protein
- PF3D7_0607400: G-protein associated signal transduction protein, putative
- PF3D7_0608500: proteasome subunit alpha type-2, putative
- PF3D7_0609200: citrate synthase-like protein, putative
- PF3D7_0609400: mitochondrial cardiolipin synthase, putative
- PF3D7_0610500: peptidyl-tRNA hydrolase PTRHD1, putative
- PF3D7_0610900: transcription elongation factor SPT5, putative
- PF3D7_0612900: nucleolar GTP-binding protein 1, putative
- PF3D7_0613500: AP-3 complex subunit beta, putative
- PF3D7_0613700: syntaxin binding protein, putative
- PF3D7_0614200: cytosolic Fe-S cluster assembly factor NAR1, putative
- PF3D7_0614500: 60S ribosomal protein L19
- PF3D7_0615500: cdc2-related protein kinase 5
- PF3D7_0617000: mitochondrial import receptor subunit TOM40, putative
- PF3D7_0618500: malate dehydrogenase
- PF3D7_0621300: mRNA-binding protein puf3
- PF3D7_0621900: signal recognition particle subunit SRP68, putative
- PF3D7_0622300: vacuolar transporter chaperone, putative
- PF3D7_0622600: cytochrome b-c1 complex subunit 9, putative
- PF3D7_0625600: poly(A) polymerase PAP, putative
- PF3D7_0627700: transportin
- PF3D7_0628000: 6-pyruvoyltetrahydropterin synthase
- PF3D7_0628200: eukaryotic translation initiation factor 2-alpha kinase
- PF3D7_0628300: choline/ethanolaminephosphotransferase, putative
- PF3D7_0628900: RAP protein, putative
- PF3D7_0629500: amino acid transporter aat1
- PF3D7_0629800: cullin-2, putative
- PF3D7_0630200: secreted ookinete protein, putative
- PF3D7_0630300: DNA polymerase epsilon catalytic subunit A, putative
- PF3D7_0630900: ATP-dependent RNA helicase HAS1
- PF3D7_0631000: tetratricopeptide repeat protein, putative
- PF3D7_0631400: Pfmc-2TM Maurer's cleft two transmembrane protein
- PF3D7_0702000: Plasmodium exported protein (hyp12), unknown function
- PF3D7_0703500: erythrocyte membrane-associated antigen
- PF3D7_0704900: peptide chain release factor 2
- PF3D7_0705000: mrna cap guanine-n7 methyltransferase, putative
- PF3D7_0705900: ATP synthase subunit C, putative
- PF3D7_0706400: 60S ribosomal protein L37
- PF3D7_0707900: ribosomal protein S8e, putative
- PF3D7_0708000: cytoskeleton associated protein, putative
- PF3D7_0708100: DNA-directed RNA polymerases I, II, and III subunit RPABC5, putative
- PF3D7_0709000: chloroquine resistance transporter
- PF3D7_0709300: mediator of RNA polymerase II transcription subunit 14, putative
- PF3D7_0709600: ribonucleases P/MRP protein subunit POP1, putative
- PF3D7_0710600: 60S ribosomal protein L34
- PF3D7_0711000: AAA family ATPase, CDC48 subfamily
- PF3D7_0713000: rifin PIR protein
- PF3D7_0713400: GPCR-like receptor sr25; serpentine receptor SR25
- PF3D7_0713600: ribosomal protein S5, mitochondrial, putative
- PF3D7_0713800: negative elongation factor A, putative
- PF3D7_0715100: C-Myc-binding protein, putative
- PF3D7_0715600: GTP-binding translation elongation factor tu family protein, putative
- PF3D7_0716800: eukaryotic translation initiation factor 3 subunit I, putative
- PF3D7_0716900: drug/metabolite transporter dmt2
- PF3D7_0717700: serine--tRNA ligase, putative
- PF3D7_0720000: exosome complex component CSL4, putative
- PF3D7_0720800: Ham1-like protein, putative
- PF3D7_0721600: 40S ribosomal protein S5, putative
- PF3D7_0722400: OBG-like ATPase 1, putative
- PF3D7_0723000: tRNAHis guanylyltransferase, putative
- PF3D7_0723600: proteasome assembly chaperone 4, putative
- PF3D7_0724000: Rab GTPase activator and protein kinase, putative
- PF3D7_0724200: type 2A phosphatase-associated protein 42, putative
- PF3D7_0726300: DNA mismatch repair protein PMS1, putative
- PF3D7_0726800: dolichyl-diphosphooligosaccharide--protein glycosyltransferase subunit ost2, putative
- PF3D7_0726900: mitochondrial import inner membrane translocase subunit TIM50, putative
- PF3D7_0727800: cation transporting ATPase, putative
- PF3D7_0728000: eukaryotic translation initiation factor 2 subunit alpha, putative
- PF3D7_0729300: 60S ribosomal export protein NMD3, putative
- PF3D7_0729400: ribosome biogenesis protein BRX1 homolog, putative
- PF3D7_0729500: n6-adenosine-methyltransferase mt-a70; METTL3
- PF3D7_0730200: AP-4 complex subunit beta, putative
- PF3D7_0732600: Plasmodium exported protein, unknown function, fragment
- PF3D7_0800800: Plasmodium exported protein (hyp7), unknown function
- PF3D7_0802300: periodic tryptophan protein 2, putative
- PF3D7_0803700: tubulin gamma chain
- PF3D7_0806000: AAA family ATPase, putative
- PF3D7_0807000: YEATS domain-containing protein, putative
- PF3D7_0807300: ras-related protein Rab-18
- PF3D7_0809600: peptidase family C50, putative separase, putative
- PF3D7_0810200: ABC1 family, putative, ABCK1
- PF3D7_0811000: cullin-1, putative
- PF3D7_0811900: RNA-binding protein, putative
- PF3D7_0813900: 40S ribosomal protein S16, putative
- PF3D7_0814300: aaa family ATPase, putative
- PF3D7_0815100: heptatricopeptide repeat and rap domain-containing protein, putative
- PF3D7_0815200: importin beta, putative
- PF3D7_0815300: FAD-dependent monooxygenase, putative
- PF3D7_0815600: eukaryotic translation initiation factor 3 subunit G, putative
- PF3D7_0815700: apicoplast ubiquitin-like protein aubl
- PF3D7_0816000: ribosome assembly protein RRB1, putative
- PF3D7_0816700: trafficking protein particle complex subunit 2-like protein, putative
- PF3D7_0816900: adenylate kinase 2
- PF3D7_0817000: NEDD8-activating enzyme E1 catalytic subunit, putative
- PF3D7_0817100: tRNA modification GTPase, putative
- PF3D7_0818400: rRNA-processing protein fcf1, putative
- PF3D7_0819900: U6 snRNA-associated Sm-like protein LSm3, putative
- PF3D7_0820500: protein transport protein YIF1, putative
- PF3D7_0821300: ATP-dependent RNA helicase dhx36, putative
- PF3D7_0821500: ribosomal RNA small subunit methyltransferase NEP1, putative
- PF3D7_0821700: 60S ribosomal protein L22, putative
- PF3D7_0822300: small nuclear ribonucleoprotein G, putative
- PF3D7_0822500: leucine-rich repeat protein dynein light chain 1
- PF3D7_0823000: serine/threonine protein kinase vps15
- PF3D7_0824100: 3'-5' exonuclease, putative
- PF3D7_0824300: GTP-binding protein obg2, putative
- PF3D7_0824600: Fe-S cluster assembly protein DRE2, putative
- PF3D7_0826100: HECT-like E3 ubiquitin ligase, putative
- PF3D7_0826200: alpha/beta hydrolase, putative
- PF3D7_0826700: receptor for activated c kinase
- PF3D7_0827100: translation initiation factor IF-2, putative
- PF3D7_0827500: ribosomal protein l21, apicoplast, putative
- PF3D7_0828400: mitochondrial inner membrane protein OXA1, putative
- PF3D7_0828500: translation initiation factor eIF-2B subunit alpha, putative
- PF3D7_0830300: sporozoite invasion-associated protein 2
- PF3D7_0832300: Plasmodium exported protein (PHISTa-like), unknown function
- PF3D7_0832700: Plasmodium exported protein (PHISTa-like), unknown function, pseudogene
- PF3D7_0903400: ATP-dependent RNA helicase ddx60, putative
- PF3D7_0904400: signal peptidase complex subunit 3, putative
- PF3D7_0904700: bacterial histone-like protein
- PF3D7_0904800: replication protein A1, small fragment
- PF3D7_0905200: mitochondrial carrier protein, putative
- PF3D7_0906100: vacuolar protein sorting-associated protein 46, putative
- PF3D7_0907900: peptide deformylase
- PF3D7_0908000: plasma membrane protein 1, putative
- PF3D7_0908800: mitochondrial carrier protein, putative
- PF3D7_0910900: DNA primase large subunit, putative
- PF3D7_0912100: zinc finger protein, putative
- PF3D7_0912800: tRNA (adenine(58)-N(1))-methyltransferase non-catalytic subunit TRM6, putative
- PF3D7_0912900: 26S proteasome regulatory subunit RPN8, putative
- PF3D7_0913900: arginine--tRNA ligase, putative
- PF3D7_0914600: transcription elongation factor 1, putative
- PF3D7_0914800: GINS complex subunit Psf3, putative
- PF3D7_0915200: ribonuclease H2 subunit C, putative
- PF3D7_0916500: ubiquitin fusion degradation protein 1
- PF3D7_0917000: condensin complex subunit 3, putative? cnd3
- PF3D7_0918900: gamma-glutamylcysteine synthetase
- PF3D7_0919200: PPPDE peptidase, putative
- PF3D7_0919600: dolichyl-diphosphooligosaccharide--protein glycosyltransferase subunit wbp1, putative
- PF3D7_0920100: chaperone, putative
- PF3D7_0920200: CS domain protein, putative
- PF3D7_0920900: U4/U6 snRNA-associated-splicing factor, putative
- PF3D7_0921800: ribosome production factor 1, putative
- PF3D7_0922500: phosphoglycerate kinase
- PF3D7_0922700: pre-mRNA-splicing factor 18, putative
- PF3D7_0924300: thiamine pyrophosphokinase
- PF3D7_0924700: splicing factor 3A subunit 3, putative
- PF3D7_0924800: telomeric repeat binding factor 1, putative
- PF3D7_0925400: protein phosphatase-beta
- PF3D7_0925700: histone deacetylase 1
- PF3D7_0926300: protein kinase, putative
- PF3D7_0927300: fumarate hydratase
- PF3D7_0927700: serine/threonine protein phosphatase 4, putative
- PF3D7_0927900: phosphatidylserine decarboxylase
- PF3D7_0929400: high molecular weight rhoptry protein 2
- PF3D7_0930300: merozoite surface protein 1
- PF3D7_0934500: V-type proton ATPase subunit E, putative
- PF3D7_0935000: U2 small nuclear ribonucleoprotein B'', putative
- PF3D7_0935300: phosphatidylinositol N-acetylglucosaminyltransferase subunit P, putative
- PF3D7_0935700: Plasmodium exported protein, unknown function
- PF3D7_0935800: cytoadherence linked asexual protein 9
- PF3D7_0936400: ring-exported protein 4
- PF3D7_0936700: lysophospholipase, putative
- PF3D7_0937100: Plasmodium exported protein, unknown function
- PF3D7_1001500: early transcribed membrane protein 10., ETRAMP10.1
- PF3D7_1001600: exported lipase 2
- PF3D7_1001800: Plasmodium exported protein (PHISTc), unknown function
- PF3D7_1003200: ribosome-binding factor A, putative
- PF3D7_1003500: 40S ribosomal protein S20e, putative
- PF3D7_1004000: 60S ribosomal protein L13, putative
- PF3D7_1005100: U3 small nucleolar RNA-associated protein 25, putative
- PF3D7_1005700: peptidase
- PF3D7_1006600: phosducin-like protein, putative
- PF3D7_1007300: RING zinc finger protein, putative
- PF3D7_1007900: eukaryotic translation initiation factor 3 subunit d, putative
- PF3D7_1008000: histone deacetylase 2
- PF3D7_1008800: nucleolar protein 5, putative
- PF3D7_1010200: DNA2/NAM7 helicase, putative
- PF3D7_1010300: succinate dehydrogenase subunit 4, putative
- PF3D7_1011300: protein ARV1, putative
- PF3D7_1011800: PRE-binding protein
- PF3D7_1012600: GMP synthase [glutamine-hydrolyzing]
- PF3D7_1012900: autophagy-related protein 18
- PF3D7_1013100: U3 small nucleolar RNA-associated protein 13, putative
- PF3D7_1013500: phosphoinositide-specific phospholipase C
- PF3D7_1014000: GDP-L-fucose synthase
- PF3D7_1014400: MO15-related protein kinase
- PF3D7_1015600: heat shock protein 60
- PF3D7_1015800: ribonucleoside-diphosphate reductase small chain, putative
- PF3D7_1015900: enolase
- PF3D7_1016600: Plasmodium exported protein (PHISTc), unknown function
- PF3D7_1017000: DNA polymerase delta catalytic subunit
- PF3D7_1017100: rhoptry neck protein 12
- PF3D7_1017400: phosphomannomutase
- PF3D7_1017900: 26S proteasome regulatory subunit p55, putative
- PF3D7_1020800: dihydrolipoamide acyltransferase component E2
- PF3D7_1021500: ATP-dependent RNA helicase ROK1, putative
- PF3D7_1022800: 4-hydroxy-3-methylbut-2-en-1-yl diphosphate synthase (ferredoxin), putative
- PF3D7_1024600: RAP protein, putative
- PF3D7_1025100: glutamine--fructose-6-phosphate aminotransferase [isomerizing], putative
- PF3D7_1025200: ATP synthase mitochondrial F1 complex assembly factor 2, putative
- PF3D7_1027600: meiotic recombination protein spo11-2, putative
- PF3D7_1027800: 60S ribosomal protein L3
- PF3D7_1029400: LEM3/CDC50 family protein, putative
- PF3D7_1029600: adenosine deaminase
- PF3D7_1029800: heptatricopeptide repeat and rap domain-containing protein, putative
- PF3D7_1030100: pre-mRNA-splicing factor ATP-dependent RNA helicase PRP22, putative
- PF3D7_1030700: RNA methyltransferase, putative
- PF3D7_1030900: ookinete surface protein p28
- PF3D7_1032800: centrosomal protein CEP110, putative
- PF3D7_1033600: pre-mRNA-splicing factor cef1, putative
- PF3D7_1033800: plasmepsin VII
- PF3D7_1034600: translation initiation factor IF-3, putative
- PF3D7_1035000: U2 snRNA/tRNA pseudouridine synthase, putative
- PF3D7_1037100: pyruvate kinase 2, pyrkii
- PF3D7_1037500: dynamin-like protein
- PF3D7_1038100: GDP dissociation inhibitor, putative
- PF3D7_1038600: Plasmodium exported protein, unknown function
- PF3D7_1038900: esterase, putative
- PF3D7_1100900: RESA-like protein, pseudogene
- PF3D7_1101800: exported protein family 1
- PF3D7_1102800: early transcribed membrane protein 11.2
- PF3D7_1102900: Plasmodium exported protein (hyp11), unknown function
- PF3D7_1103700: casein kinase II beta chain
- PF3D7_1104000: phenylalanine--tRNA ligase beta subunit
- PF3D7_1104200: chromatin remodeling protein
- PF3D7_1105400: 40S ribosomal protein S4, putative
- PF3D7_1105600: translocon component PTEX88
- PF3D7_1106000: RuvB-like helicase 2
- PF3D7_1106600: DEAD/DEAH box helicase, putative

Category: Genetic Information Processing > Translation
